Pyrrole-2-carboxyl-[pcp] + S-Adenosyl-L-methionine <=> 5-Methyl-pyrrole-2-carboxyl-[pcp] + S-Adenosyl-L-homocysteine
KEGG reaction R06749

[Equation]
Pyrrole-2-carboxyl-[pcp] + S-Adenosyl-L-methionine <=> 5-Methyl-pyrrole-2-carboxyl-[pcp] + S-Adenosyl-L-homocysteine

[Pathways]
* Novobiocin biosynthesis
* Biosynthesis of secondary metabolites

[Orthologs]
* clorobiocin/coumermycin A biosynthesis protein CloN6/CouN6 (cloN6, couN6, K12722)

[Comment]
* methyltransferase, CloN6 CouN6
